Possible Homo sapiens genes, matched automatically to the figure's text: POMC, CCK, PYY

Caption: A simplified model of the feeding regulation hypothesis involving the hypothalamic neuropeptide signaling pathway. Leptin, insulin, CCK, and PYY stimulate an anorexigenic pathway and inhibit an orexigenic pathway. The effect of ghrelin in the hypothalamus is opposite to that of leptin, insulin, CCK, and PYY. Ghrelin stimulates an orexigenic pathway and inhibits an anorexigenic pathway. Together, this system functions to regulate food intake to optimize metabolic energy balance. NPY: neuropeptide Y; POMC: proopiomelanocortin; AgRP: agouti-related protein; CART: cocaine- and amphetamine-regulated transcript; ARC: arcuate nucleus; PVN: paraventricular nucleus; MCH: melanin-concentrating hormone; LH: lateral hypothalamus; CRF: corticotrophin-releasing factor.
Paper: The Role of Ghrelin, Salivary Secretions, and Dental Care in Eating Disorders. Takakazu Yagi, et al. Nutrients. 2012 Aug;4(8):967-989. PMC3448082, F1
Pathway figure: A simplified model of the feeding regulation hypothesis involving the hypothalamic neuropeptide signaling pathway
